dienochlor
Homo sapiens, Comparative Toxicogenomics Database, MeSH C005406

Dienochlor results in decreased expression of protein:
- HSP90B1, HSPA5, HSPB1 (PMID 16884889)

Dienochlor results in decreased activity of protein:
- PARK7 (PMID 36842454)
